(2E,6Z,9Z,12Z,15Z)-octadecapentaenoyl-CoA + H2O = (3S)-hydroxy-(6Z,9Z,12Z,15Z)-octadecatetraenoyl-CoA
Rhea reaction RHEA:85127

Left side:
- (2E,6Z,9Z,12Z,15Z)-octadecapentaenoyl-CoA [(2E,6Z,9Z,12Z,15Z)-octadecapentaenoyl-CoA(4−)]: CHEBI:233740; formula C39H56N7O17P3S, charge -4; SMILES CC/C=C\C/C=C\C/C=C\C/C=C\CC/C=C/C(=O)SCCNC(=O)CCNC(=O)[C@H](O)C(C)(C)COP(=O)([O-])OP(=O)([O-])OC[C@H]1O[C@@H](n2cnc3c(N)ncnc32)[C@H](O)[C@@H]1OP(=O)([O-])[O-]
- H2O [water]: CHEBI:15377; formula H2O, charge 0; SMILES O
Right side:
- (3S)-hydroxy-(6Z,9Z,12Z,15Z)-octadecatetraenoyl-CoA [(3S,6Z,9Z,12Z,15Z)-3-hydroxyoctadecatetraenoyl-CoA(4−)]: CHEBI:234230; formula C39H58N7O18P3S, charge -4; SMILES CC/C=C\C/C=C\C/C=C\C/C=C\CC[C@H](O)CC(=O)SCCNC(=O)CCNC(=O)[C@H](O)C(C)(C)COP(=O)([O-])OP(=O)([O-])OC[C@H]1O[C@@H](n2cnc3c(N)ncnc32)[C@H](O)[C@@H]1OP(=O)([O-])[O-]
Reaction SMILES (left to right): CC/C=C\C/C=C\C/C=C\C/C=C\CC/C=C/C(=O)SCCNC(=O)CCNC(=O)[C@H](O)C(C)(C)COP(=O)([O-])OP(=O)([O-])OC[C@H]1O[C@@H](N2C=NC3=C2N=CN=C3N)[C@H](O)[C@@H]1OP(=O)([O-])[O-].[H]O[H]>>CC/C=C\C/C=C\C/C=C\C/C=C\CC[C@H](O)CC(=O)SCCNC(=O)CCNC(=O)[C@H](O)C(C)(C)COP(=O)([O-])OP(=O)([O-])OC[C@H]1O[C@@H](N2C=NC3=C2N=CN=C3N)[C@H](O)[C@@H]1OP(=O)([O-])[O-]
Status: preliminary, chemically balanced.
Gene Ontology function: GO:0018812 3-hydroxyacyl-CoA dehydratase activity
Comment: Inferred from experimental evidence in parent RHEA:78915.
Specific form of: a long-chain (3S)-3-hydroxy fatty acyl-CoA = a long-chain (2E)-enoyl-CoA + H2O (RHEA:78915)

Enzymes curated in Swiss-Prot (4 proteins, 4 organisms):
- Homo sapiens (Human): HADHA, Trifunctional enzyme subunit alpha, mitochondrial (P40939; physiological direction left-to-right; curator inference; PMID:1550553, PMID:38372965, PMID:8135828, PMID:8163672)
- Mus musculus (Mouse): Hadha, Trifunctional enzyme subunit alpha, mitochondrial (Q8BMS1; physiological direction left-to-right; by similarity)
- Rattus norvegicus (Rat): Hadha, Trifunctional enzyme subunit alpha, mitochondrial (Q64428; physiological direction left-to-right; by similarity)
- Sus scrofa (Pig): HADHA, Trifunctional enzyme subunit alpha, mitochondrial (Q29554; physiological direction left-to-right; by similarity)

Literature: PMID:26474213
